Regulation of sarcomere organization enabled by nrap, klhl41a and klhl41b Drer
GO-CAM causal activity model. Organism: Danio rerio.
Gene products: klhl41a, klhl41b, nrap

Activities:
1. activity of klhl41a [genetic interaction: PMID 30986853]
   is causally upstream of or within regulation of sarcomere organization [genetic interaction: PMID 30986853]
2. activity of klhl41b [genetic interaction: PMID 30986853]
   is causally upstream of or within regulation of sarcomere organization [genetic interaction: PMID 30986853]
3. activity of klhl41a [genetic interaction: PMID 30986853]
   is causally upstream of or within swimming behavior [genetic interaction: PMID 30986853]
4. activity of klhl41b [genetic interaction: PMID 30986853]
   is causally upstream of or within swimming behavior [genetic interaction: PMID 30986853]
5. activity of nrap [genetic interaction: PMID 30986853]
   is causally upstream of or within regulation of sarcomere organization [genetic interaction: PMID 30986853]
6. activity of nrap [genetic interaction: PMID 30986853]
   is causally upstream of or within swimming behavior [genetic interaction: PMID 30986853]
Other statements:
- klhl41a
- klhl41b
- molecular_function
- nrap
- regulation of sarcomere organization
- swimming behavior